IL12RB2+IL27RA
Organism: Homo sapiens

Ligands in cell-cell communication lists:
1. IL12A+IL27: listed by Cellinker (via LIANA), ICELLNET (via LIANA), LIANA consensus